A KEGG ortholog group

[Pathways]
- MicroRNAs in cancer (map05206)

[Functional classification]
- KEGG Orthology (KO) > Brite Hierarchies > Protein families: signaling and cellular processes > Exosome
- KEGG Orthology (KO) > Brite Hierarchies > RNA family > Non-coding RNAs
- Exosome > Exosomal RNA > Exosomal RNA of haemopoietic cells
- Exosome > Exosomal RNA > Exosomal RNA of hepatic cancer cells
- Non-coding RNAs > Small non-coding RNA > Micro RNA

This ortholog is microRNA 133b.
KEGG ortholog K16971
Symbol: MIR133B

[Genes in model organisms]
- Homo sapiens (human): MIR133B
- Mus musculus (house mouse): Mir133b
- Danio rerio (zebrafish): mir133b

[References]
- Nohata N et al. microRNA-1/133a and microRNA-206/133b clusters: dysregulation and functional roles in human cancers. Oncotarget 3:9-21 (2012) doi:10.18632/oncotarget.424
